Reaction: 9-cis-violaxanthin = all-trans-violaxanthin
Mass and charge balanced.
Compounds:
- 9-cis-violaxanthin (MNXM2798; chebi:35305), C40H56O4, charge 0, SMILES CC(=C/C=C/C(C)=C/C=C/C=C(C)/C=C/C=C(C)/C=C/[C@@]12O[C@]1(C)C[C@@H](O)CC2(C)C)/C=C/[C@@]12O[C@]1(C)C[C@@H](O)CC2(C)C
- all-trans-violaxanthin (MNXM738452; chebi:35288), C40H56O4, charge 0, SMILES CC(/C=C/C=C(C)/C=C/[C@@]12O[C@]1(C)C[C@@H](O)CC2(C)C)=C\C=C\C=C(C)\C=C\C=C(C)\C=C\[C@@]12O[C@]1(C)C[C@@H](O)CC2(C)C

The same reaction in each source database:
- KEGG: Violaxanthin <=> 9-cis-Violaxanthin
- ModelSEED: Violaxanthin = 9-cis-Violaxanthin

Names: R06950

Source identifiers: KEGG R06950, ModelSEED rxn04759
MetaNetX MNXR110673
